# GATOR1
Type: complex
Organism: Homo sapiens
Identifier: SIGNOR-C192
Members: DEPDC5, NPRL3, NPRL2

Targets:
- GATOR1 (complex) down-regulates the activity of RRAGA as a GTPase-activating protein. PMID 23723238
- GATOR1 (complex) down-regulates the activity of RRAGB as a GTPase-activating protein. PMID 23723238